Triprolidine
Homo sapiens, Comparative Toxicogenomics Database, MeSH D014311

Triprolidine results in increased expression of mRNA:
- BMP6, CXCL8, EREG, IL24 (PMID 32816093)

Triprolidine results in decreased expression of protein:
- CD14, ITGA4, ITGAX, LRP1 (PMID 11556524)

Triprolidine results in decreased susceptibility to protein:
- CXCL8 (PMID 7522859)

Triprolidine results in decreased activity of protein:
- KCNH2 (PMID 28551711)

Triprolidine results in decreased expression of mRNA:
- SLPI (PMID 32816093)

Interactions in context:
- [Triprolidine inhibits the reaction [Histamine binds to and results in increased activity of HRH1 protein]] which results in decreased expression of CD40 protein (PMID 11306145)
- HRH1 protein promotes the reaction [Triprolidine results in decreased susceptibility to CXCL8 protein] (PMID 7522859)
- Triprolidine binds to and results in decreased activity of HRH1 protein (PMID 11306145, 11527950, 2419744)
- Triprolidine binds to and results in increased activity of HRH1 protein (PMID 1912125)
- Triprolidine inhibits the reaction [Histamine binds to and results in increased activity of HRH1 protein] (PMID 11306145)
- [Triprolidine inhibits the reaction [Histamine binds to and results in increased activity of HRH1 protein]] which results in decreased expression of PTPRC protein (PMID 11306145)
- Triprolidine inhibits the reaction [[Histamine results in increased activity of HRH1 protein] which results in increased abundance of Calcium] (PMID 11527950)
- Triprolidine inhibits the reaction [HRH1 protein promotes the reaction [Histamine results in decreased abundance of Cyclic AMP]] (PMID 2419744)
- Triprolidine inhibits the reaction [HRH1 protein promotes the reaction [Histamine results in increased export of Calcium]] (PMID 2419744)
- Triprolidine inhibits the reaction [HRH1 protein promotes the reaction [Histamine results in increased metabolism of Phosphatidylinositols]] (PMID 2419744)
- Triprolidine inhibits the reaction [Pyrilamine binds to HRH1 protein] (PMID 1912125, 2419744)

Effects on cell and tissue processes:
- Triprolidine results in increased apoptotic process, in Melanocytes, Cell Line, Tumor (PMID 16569656)
